penigequinolone biosynthesis (MetaCyc pathway; reactions matched in BKMS-react)

1. (2E)-4,8-dimethyl-4-hydroxynona-2,7-dienyl-quinolinone B + dioxygen + NADPH + H+ = (4E)-1-(3,3-dimethyloxiran-2-yl)-3-hydroxy-3-methylhex-4-en-6-yl-quinolinone B + H2O + NADP+
   enzyme: no enzyme assigned
   note: natural substrates
   ids: MetaCyc RXN-23343
2. quinolinone B + prenyl diphosphate = peniprequinolone + diphosphate
   enzyme:  (EC 2.5.1)
   note: natural substrates
   ids: MetaCyc RXN-23346
3. yaequinolone E + prenyl diphosphate = (4E)-2-methyl-6-methylidenenona-2,4-dienyl-quinolinone B + diphosphate
   enzyme: no enzyme assigned
   note: natural substrates
   ids: MetaCyc RXN-23356
4. (4E)-1-(3,3-dimethyloxiran-2-yl)-3-hydroxy-3-methylhex-4-en-6-yl-quinolinone B = yaequinolone C
   enzyme: no enzyme assigned
   note: natural substrates
   ids: MetaCyc RXN-23351
5. (4E)-1-(3,3-dimethyloxiran-2-yl)-3-hydroxy-3-methylhex-4-en-6-yl-quinolinone B = yaequinolone D
   enzyme: no enzyme assigned
   note: natural substrates
   ids: MetaCyc RXN-23352
6. peniprequinolone + oxidized electron carrier = yaequinolone E + reduced two electron carrier
   enzyme: no enzyme assigned
   note: natural substrates, generic
   ids: MetaCyc RXN-23345
7. (4E)-2-methyl-6-methylidenenona-2,4-dienyl-quinolinone B + H2O = (2E)-4,8-dimethyl-4-hydroxynona-2,7-dienyl-quinolinone B
   enzyme: no enzyme assigned
   note: natural substrates
   ids: MetaCyc RXN-23357
8. yaequinolone D + reduced two electron carrier = penigequinolone A + H2O + oxidized electron carrier
   enzyme: no enzyme assigned
   note: natural substrates, generic
   ids: MetaCyc RXN-23353
9. yaequinolone D + reduced two electron carrier = penigequinolone B + H2O + oxidized electron carrier
   enzyme: no enzyme assigned
   note: natural substrates, generic
   ids: MetaCyc RXN-23358
Gene names in square brackets are Swiss-Prot proteins with that EC number.